Reaction: NADH (MNXM10) + beta-alanine (MNXM144) = 3-aminopropanal (MNXM736082) + NAD(+) (MNXM8)
Not balanced or not checked.
Compounds:
- NADH (MNXM10; chebi:57945), C21H27N7O14P2, charge -2, SMILES NC(=O)C1=CN([C@@H]2O[C@H](COP(=O)([O-])OP(=O)([O-])OC[C@H]3O[C@@H](N4C=NC5=C4N=CN=C5N)[C@H](O)[C@@H]3O)[C@@H](O)[C@H]2O)C=CC1
- beta-alanine (MNXM144; chebi:57966), C3H7NO2, charge 0, SMILES [NH3+]CCC(=O)[O-]
- 3-aminopropanal (MNXM736082; chebi:58374), C3H8NO, charge 1, SMILES [NH3+]CCC=O
- NAD(+) (MNXM8; chebi:57540), C21H26N7O14P2, charge -1, SMILES NC(=O)C1=CC=C[N+]([C@@H]2O[C@H](COP(=O)([O-])OP(=O)([O-])OC[C@H]3O[C@@H](N4C=NC5=C4N=CN=C5N)[C@H](O)[C@@H]3O)[C@@H](O)[C@H]2O)=C1

The same reaction in each source database:
- ModelSEED: NAD + 3-Aminopropanal = NADH + beta-Alanine

Names: RXN-6382-(NAD); reac_851

Source identifiers: ModelSEED rxn30868
MetaNetX MNXR179476
